MNXR152788: N-acetylneuraminate pyruvate-lyase (N-acetyl-D-mannosamine-forming)

Reaction: N-acetyl-D-mannosamine (MNXM1105881) + pyruvate (MNXM23) = N-acetylneuraminate (MNXM1106046)
Mass and charge balanced.
Compounds:
- N-acetyl-D-mannosamine (MNXM1105881; chebi:63153), C8H15NO6, charge 0, SMILES CC(=O)N[C@@H]1C(O)O[C@H](CO)[C@@H](O)[C@@H]1O
- pyruvate (MNXM23; chebi:15361), C3H3O3, charge -1, SMILES CC(=O)C(=O)[O-]
- N-acetylneuraminate (MNXM1106046; chebi:35418), C11H18NO9, charge -1, SMILES CC(=O)N[C@H]1[C@H]([C@H](O)[C@H](O)CO)OC(O)(C(=O)[O-])C[C@@H]1O
EC numbers: 2.7.1.59 (N-acetylglucosamine kinase); 4.1.3.3 (N-acetylneuraminate lyase); 4.2.1.66 (cyanide hydratase); 5.1.3.8 (N-acylglucosamine 2-epimerase)

The same reaction in each source database:
- KEGG R01811 (N-acetylneuraminate pyruvate-lyase (N-acetyl-D-mannosamine-forming)): N-Acetylneuraminate <=> N-Acetyl-D-mannosamine + Pyruvate
- ModelSEED rxn01322 (N-Acetylneuraminate pyruvate-lyase (N-acetyl-D-mannosamine-forming); ATP:N-acetyl-D-glucosamine 6-phosphotransferase; Formamide hydro-lyase; N-Acetylneuraminate lyase; N-Acetylneuraminate pyruvate-lyase; N-acetyl-D-glucosamine 2-epimerase; N-acetylglucosamine kinase; R01811; cyanide hydratase; formamide dehydratase; formamide hydro-lyase; formamide hydro-lyase (cyanide-forming)): Neu5Ac = Pyruvate + N-Acetyl-D-mannosamine
- ModelSEED rxn45393: N-ACETYLNEURAMINATE = Pyruvate + N-Acetyl-D-mannosamine
